Organism: Escherichia coli K-12
Assembly: Heteropentamer

Components:
modC (Molybdenum import ATP-binding protein ModC, UniProt P09833), 2 copies
modB (Molybdenum transport system permease protein ModB, UniProt P0AF01), 2 copies
modA (Molybdate-binding protein ModA, UniProt P37329), 1 copy

Ligands: Molybdate (CHEBI:36264); Tungstate (CHEBI:46502)
EC: 7.3.2.5
Rhea reactions: RHEA:22020
Evidence: biological system reconstruction evidence based on inference from background scientific knowledge used in manual assertion (ECO:0005547)
References: PMID 18634750

Complex: Molybdate ABC transporter complex
Complex Portal accession: CPX-4342

High affinity transporter of molybdate and tungstate. Member of the ATP-binding cassette (ABC) transporter family, prokaryote-type (PK-type) subfamily.

Properties: ATP-binding cassette (ABC) transporters are integral membrane proteins that actively transport molecules across the lipid membrane against a concentration gradient, using the energy derived from the hydrolysis of ATP. ABC transporters are composed of two transmembrane domains (TMDs) which are the integral membrane proteins and two nucleotide binding domain (NBDs) proteins associated with the TMDs on one side of the membrane. The TMDs form the transport channel and consist of several membrane-spanning alpha-helices. The NBDs bind and hydrolyse ATP. ATP binding induces conformational changes in the NBDs, forcing them into closer contact and forming the characteristic nucleotide sandwich dimer. This then causes a conformational change in the TMDs which results in the opening of the transport channel. The PK-type ABC transporters are importers that require additional periplasmic binding proteins to recruit substrates from the extracellular space and deliver them to the core transporter. Typically each component in PK-type ABC transporters is a separate protein, arising from an individual gene in an operon coding for the complete transporter.

Gene Ontology: ATPase-coupled molybdate transmembrane transporter activity (GO:0015412); molybdenum ion transmembrane transporter activity (GO:0042888); molybdate ion transport (GO:0015689); tungstate ion transport (GO:0070614); ATP binding (GO:0005524); ATPase-coupled tungstate transmembrane transporter activity (GO:1901238); ATP-binding cassette (ABC) transporter complex, substrate-binding subunit-containing (GO:0055052); membrane (GO:0016020)